Type: protein
Organism: Homo sapiens

Curated causal relations that act on it:
- AKT (protein family: AKT1, AKT2, AKT3) up-regulates [this protein] by phosphorylation at Thr127 (RRRRRSRtFSRSSSQ), Ser34 (HKRRRSRsWSSSSDR).
  Evidence (PMID 20682768; Homo sapiens, HeLa cell): Akt directly binds to and phosphorylates [this protein] on serine 34 and threonine 127, in vitro and in vivo.Our results suggest that akt activation controls cell survival to ionizing radiation by phosphorylating [this protein], revealing an important regulatory mechanism required for promoting cell surviva
- AKT1 (RAC-alpha serine/threonine-protein kinase) up-regulates [this protein] by phosphorylation at Thr127 (RRRRRSRtFSRSSSQ), Ser34 (HKRRRSRsWSSSSDR).
  Evidence (PMID 20682768; Homo sapiens, HeLa cell): Akt directly binds to and phosphorylates [this protein] on serine 34 and threonine 127, in vitro and in vivo.Our results suggest that akt activation controls cell survival to ionizing radiation by phosphorylating [this protein], revealing an important regulatory mechanism required for promoting cell surviva
- [this protein] ([this protein]) up-regulates [this protein] by phosphorylation at Ser142 (HSSRRAKsVEDDAEG).
  Evidence (PMID 20682768; Homo sapiens, HeLa cell): [this protein] was reported to regulate its nuclear localization by autophosphorylating serine 141

Regulated entity: CLK2
Identifier: P49760
Protein name: Dual specificity protein kinase CLK2